hsa-miR-6770-5p
Homo sapiens, miRTarBase

Content: experimentally tested microRNA to target interactions; genes are those of the organism named

Weak evidence from HITS-CLIP, PMID 19536157 (5):
CAMK4, SRSF10, HLA-E, RAB40A, LRIG2

Weak evidence from HITS-CLIP, PMID 23313552 (6):
- CAPZA1 (capping actin protein of muscle Z-line subunit alpha 1)
- LNPEP (leucyl and cystinyl aminopeptidase)
- NLK (nemo like kinase)
- SCARF1 (scavenger receptor class F member 1)
- TRAF3IP2 (TRAF3 interacting protein 2)
- USP5 (ubiquitin specific peptidase 5)

Weak evidence from HITS-CLIP, PMID 23824327 (15):
OXA1L, UTP6, DIP2C, ZNF445, FAM151B, ASH2L, SLC43A2, TMTC2, WIPF2, BMPR1A, MGLL, COLEC12, IRAG1, SRARP, PTPRM

Weak evidence from HITS-CLIP, PMID 24906430 (1):
- KIAA0040 (KIAA0040)

Weak evidence from HITS-CLIP, PMID 27418678 (5):
AKAP5, MAP2, WEE1, RNF14, GRIN2A

Weak evidence from PAR-CLIP, PMID 20371350 (16):
PRELP, PARP1, TMBIM4, BLTP3A, MYL12B, LCE1B, ZSWIM1, ASTN2, DCAF7, SYT9, FEN1, TOB2, NIBAN2, CTDSP1, SAMD14, ZNF85

Weak evidence from PAR-CLIP, PMID 21572407 (11):
ZDHHC16, ORC4, RBM38, WDR81, FYCO1, ARF3, SKI, PPP1CC, SKA2, OTUD3, HOXA3

Weak evidence from PAR-CLIP, PMID 22012620 (8):
ARL11, TET3, TRIM56, TGIF1, TARS1, IGF1R, LEFTY1, CSNK2A1

Weak evidence from PAR-CLIP, PMID 22100165 (12):
ARMH4, CAND1, CEPT1, CYRIB, DMRT2, FBXW11, HLA-DOA, KLF7, MTERF4, POFUT2, TNFAIP1, TSPAN15

Weak evidence from PAR-CLIP, PMID 22291592 (1):
KCNIP2

Weak evidence from PAR-CLIP, PMID 23446348 (15):
- MAP7D1 (MAP7 domain containing 1)
- NWD1 (NACHT and WD repeat domain containing 1)
- IGDCC4 (immunoglobulin superfamily DCC subclass member 4)
- GGCX (gamma-glutamyl carboxylase)
- H3C6 (H3 clustered histone 6)
- KLHL15 (kelch like family member 15)
- ITM2C (integral membrane protein 2C)
- DAZAP2 (DAZ associated protein 2)
- CDC14B (cell division cycle 14B)
- CRCP (CGRP receptor component)
- POFUT1 (protein O-fucosyltransferase 1)
- LZIC (leucine zipper and CTNNBIP1 domain containing)
- CRKL (CRK like proto-oncogene, adaptor protein)
- TRMT10B (tRNA methyltransferase 10B)
- ZNF366 (zinc finger protein 366)

Weak evidence from PAR-CLIP, PMID 23592263 (86):
ALKBH5 ANKRD33B ARHGAP1 ARL10 CADM1 CAVIN1 CCL16 CCND2 CDC42SE1 CES2 CHAC1 CILK1 DLGAP4 FBLN5 FIBCD1 FOXRED2 GATA6 GIGYF1 HAAO HHIP HOXB8 IDH3A KDM5C KLK10 LETMD1
LIMS2 LRRC20 MAP3K2 MBD4 METTL22 MPLKIP MSN MTHFSD MTMR12 MYL12A NAT9 NFAT5 NID1 NXN OSBP PABPC1L2A PABPC1L2B PAQR5 PLA2G2D POGK PTGR3 PTP4A2 PTPN14 QRFPR RAB2B
RASL10B SACK1H SAMD10 SCAMP5 SDK1 SEC61A1 SEMA3F SEMA7A SLITRK5 SND1 SNORC SPOPL SUMO1 SYT7 TAGLN2 TBL1XR1 TGFBR2 TJP3 TNPO2 TPD52L2 TPM2 TRIB3 TRMT9B TUBB2A TXLNA
UBE2G1 UBQLN4 URM1 USP36 VPS37C ZBTB35 ZC3HAV1L ZFP91 ZNF34 ZNF619 ZSWIM4

Weak evidence from PAR-CLIP, PMID 24398324 (6):
CHRDL1, CREB3L2, CTBP1, RPS6KB1, TERB2, ZC3H11A

Weak evidence from PAR-CLIP, PMID 26701625 (33):
SPRY4, STX1A, MAFK, SPRYD3, NF2, MAPK8IP3, FOXK1, YWHAZ, ING4, NFIC, VPS26B, SBNO1, RELA, HNRNPU, LIMK1, NAB2, SENP2, COL1A1, ALDH9A1, PTK7, HSP90B1, TTL, MTSS2, NLGN2, CCNB1IP1,
ANKRD52, TUBB, TRIR, LUZP1, EGR3, RBFOX2, JADE2, BCL2L1

Weak evidence from PAR-CLIP, PMID 27292025 (5):
SIGLEC10, LRRC75A, MEAF6, WNT8B, NDUFB11
